The Outer Membrane LolAB Lipoprotein Insertion Apparatus (LolAB) Family (TC 1.B.46)

Transporter Classification Database family. Class 1: Channels/Pores; subclass 1.B: β-Barrel Porins. 6 transport systems.

1.B.46.1.1  The lipoprotein insertase, LolAB, of Gram-negative bacteria. Genetic analysis revealed a robust and hierarchical recruitment of the LolA chaperone protein to the LolCDE lipoprotein transporter (Lehman et al. 2024).
Example: LolAB of E. coli LolA (P61316) LolB (P61320) [β- and γ-Proteobacteria]
Substrates: lipoprotein
Proteins: lolA (P61316) - Outer-membrane lipoprotein carrier protein - Escherichia coli (strain K12) - 1 TMS - Periplasm; lolB (P61320) - Outer-membrane lipoprotein LolB - Escherichia coli (strain K12) - 1 TMS - Cell outer membrane / Lipid-anchor
Structures: 1IWL, 1UA8, 2ZPC, 2ZPD, 1IWM, 1IWN, 3KSN, 6F3Z, 6FHM
PMIDs: 7628437, 8905232, 9278503, 16738553, 9298646, 11758943, 11592971, 12032293, 12198129, 11587539, 12297303, 12876347, 12839983, 1427085, 7679718, 7543480, 9384574, 11673422
Pfam: PF03548, PF03550

1.B.46.1.2  Outer membrane lipoprotein carrier, LolAB
Example: LolAB of Shewanella baltica LolA (A9L272) LolB (A9L2D6) [γ-Proteobacteria]
Substrates: lipoprotein
Proteins: lolA (A9L272) - Outer-membrane lipoprotein carrier protein - Shewanella baltica (strain OS195) - 1 TMS - Periplasm; lolB (A9L2D6) - Outer-membrane lipoprotein LolB - Shewanella baltica (strain OS195) - 1 TMS

1.B.46.1.3  Outer membrane lipoprotein carrier, LolAB
Example: LolAB of Ralstonia Solanacearum LolA (Q8XWY0) LolB (Q8Y2D9) [β-Proteobacteria]
Substrates: lipoprotein
Proteins: lolA (Q8XWY0) - Outer-membrane lipoprotein carrier protein - Ralstonia nicotianae (strain ATCC BAA-1114 / GMI1000) (Ralstonia solanacearum) - 1 TMS - Periplasm; lolB (Q8Y2D9) - Outer-membrane lipoprotein LolB - Ralstonia nicotianae (strain ATCC BAA-1114 / GMI1000) (Ralstonia solanacearum) - 1 TMS - Cell outer membrane / Lipid-anchor

1.B.46.1.4  Outer membrane lipoprotein carrier, LolAB
Example: LolAB of Neisseria meningitidis LolA (P57067) LolB (C0KWA3) [β-Proteobacteria]
Substrates: lipoprotein
Proteins: lolA (P57067) - Outer-membrane lipoprotein carrier protein - Neisseria meningitidis serogroup A / serotype 4A (strain DSM 15465 / Z2491) - 1 TMS; C0KWA3 - Lipoprotein LolB-like protein - Neisseria meningitidis

1.B.46.1.5  LolB of 213 aas
Example: LolB of Pseudoxanthomonas spadix [γ-Proteobacteria]
Substrates: lipoprotein
Protein: G7US21 - Outer-membrane lipoprotein LolB - Pseudoxanthomonas spadix (strain BD-a59) - 1 TMS - Cell outer membrane / Lipid-anchor

1.B.46.1.6  LolA of 216 aas and 1 TMS
Example: LolA of Bdellovibrio bacteriovorus
Substrates: lipoprotein
Protein: BD_RS17580 (Q6MGT0) - Outer-membrane lipoprotein carrier protein - Bdellovibrio bacteriovorus (strain ATCC 15356 / DSM 50701 / NCIB 9529 / HD100) - 1 TMS - Periplasm